BioModels MODEL1207300000: Watterson2012_CholesterolBiosynthesisPathway

Publication: PMID 22664637

This model is from the article:
A model of flux regulation in the cholesterol biosynthesis pathway: Immune mediated graduated flux reduction versus statin-like led stepped flux reduction.
Watterson S, Guerriero ML, Blanc M, Mazein A, Loewe L, Robertson KA, Gibbs H, Shui G, Wenk MR, Hillston J, Ghazal P. Biochimie. 2012 Jun 1. 22664637 ,
Abstract:
The cholesterol biosynthesis pathway has recently been shown to play an important role in the innate immune response to viral infection with host protection occurring through a coordinate down regulation of the enzymes catalysing each metabolic step. In contrast, statin based drugs, which form the principle pharmaceutical agents for decreasing the activity of this pathway, target a single enzyme. Here, we build an ordinary differential equation model of the cholesterol biosynthesis pathway in order to investigate how the two regulatory strategies impact upon the behaviour of the pathway. We employ a modest set of assumptions: that the pathway operates away from saturation, that each metabolite is involved in multiple cellular interactions and that mRNA levels reflect enzyme concentrations. Using data taken from primary bone marrow derived macrophage cells infected with murine cytomegalovirus or treated with IFNγ, we show that, under these assumptions, coordinate down-regulation of enzyme activity imparts a graduated reduction in flux along the pathway. In contrast, modelling a statin-like treatment that achieves the same degree of down-regulation in cholesterol production, we show that this delivers a step change in flux along the pathway. The graduated reduction mediated by physiological coordinate regulation of multiple enzymes supports a mechanism that allows a greater level of specificity, altering cholesterol levels with less impact upon interactions branching from the pathway, than pharmacological step reductions. We argue that coordinate regulation is likely to show a long-term evolutionary advantage over single enzyme regulation. Finally, the results from our models have implications for future pharmaceutical therapies intended to target cholesterol production with greater specificity and fewer off target effects, suggesting that this can be achieved by mimicking the coordinated down-regulation observed in immunological responses.


Species
- ACoA: symbol s1; simple molecule; initial 0
- HMG-CoA: symbol s2; simple molecule; initial 0
- M: symbol s3; simple molecule; initial 0
- M5P: symbol s4; simple molecule; initial 0
- M5PP: symbol s5; simple molecule; initial 0
- IsPP: symbol s6; simple molecule; initial 0
- FPP: symbol s7; simple molecule; initial 0
- Squa: symbol s8; simple molecule; initial 0
- 23Ox: symbol s9; simple molecule; initial 0
- Lan: symbol s10; simple molecule; initial 0
- 44Di: symbol s11; simple molecule; initial 0
- 14De: symbol s12; simple molecule; initial 0
- 4MZC: symbol s13; simple molecule; initial 0
- 3K4M: symbol s14; simple molecule; initial 0
- 4MZ: symbol s15; simple molecule; initial 0
- Zym: symbol s16; simple molecule; initial 0
- Cho8: symbol s17; simple molecule; initial 0
- Cho7: symbol s18; simple molecule; initial 0
- Lath: symbol s19; simple molecule; initial 0
- 7DeC: symbol s20; simple molecule; initial 0
- Chol: symbol s21; simple molecule; initial 0
- 7DeD: symbol s22; simple molecule; initial 0
- Des: symbol s23; simple molecule; initial 0
- HMGCS: symbol s24; protein; initial 0
- HMGCR: symbol s25; protein; initial 0
- MVK: symbol s26; protein; initial 0
- PMVK: symbol s27; protein; initial 0
- MVD: symbol s28; protein; initial 0
- FDPS: symbol s29; protein; initial 0
- FDFT1: symbol s30; protein; initial 0
- SQLE: symbol s31; protein; initial 0
- LSS: symbol s32; protein; initial 0
- CYP51A1: symbol s33; protein; initial 0
- TM7SF2: symbol s34; protein; initial 0
- SC4MOL: symbol s35; protein; initial 0
- NSDHL: symbol s36; protein; initial 0
- HSD17B7: symbol s37; protein; initial 0
- DHCR24: symbol s38; protein; initial 0
- EBP: symbol s39; protein; initial 0
- SC5DL: symbol s40; protein; initial 0
- DHCR7: symbol s41; protein; initial 0
- s45: degraded; initial 0
- s46: degraded; initial 0
- s47: degraded; initial 0
- s48: degraded; initial 0
- s49: degraded; initial 0
- s50: degraded; initial 0
- s51: degraded; initial 0
- s52: degraded; initial 0
- s53: degraded; initial 0
- s54: degraded; initial 0
- s55: degraded; initial 0
- s56: degraded; initial 0
- s57: degraded; initial 0
- s58: degraded; initial 0
- s59: degraded; initial 0
- s60: degraded; initial 0
- s61: degraded; initial 0
- s62: degraded; initial 0
- s63: degraded; initial 0
- s64: degraded; initial 0
- s65: degraded; initial 0
- s66: degraded; initial 0
- s67: degraded; initial 0

Reactions
1. re2: ACoA => HMG-CoA
   catalysts: HMGCS
   modifier: ACoA
   rate = s1 * 33.48 * s24 / (0.042 + s1)
2. re3: HMG-CoA => M
   catalysts: HMGCR
   modifier: HMG-CoA
   rate = s2 * 7900 * s25 / (0.07 + s2)
3. re4: M => M5P
   catalysts: MVK
   modifier: M
   rate = s3 * 7900 * s26 / (0.024 + s3)
4. re5: M5P => M5PP
   catalysts: PMVK
   modifier: M5P
   rate = s4 * 36720 * s27 / (0.025 + s4)
5. re6: M5PP => IsPP
   catalysts: MVD
   modifier: M5PP
   rate = s5 * 17640 * s28 / (0.0074 + s5)
6. re7: IsPP => FPP
   catalysts: FDPS
   modifier: IsPP
   rate = s6 * 7900 * s29 / (0.042 + s6)
7. re8: FPP => Squa
   catalysts: FDFT1
   modifier: FPP
   rate = s7 * 1908 * s30 / (0.0023 + s7)
8. re9: Squa => 23Ox
   catalysts: SQLE
   modifier: Squa
   rate = s8 * 65.88 * s31 / (7.7 + s8)
9. re10: 23Ox => Lan
   catalysts: LSS
   modifier: 23Ox
   rate = s9 * 7900 * s32 / (0.015 + s9)
10. re11: Lan => 44Di
   catalysts: CYP51A1
   modifier: Lan
   rate = s10 * 7900 * s33 / (0.005 + s10)
11. re12: 44Di => 14De
   catalysts: TM7SF2
   modifier: 44Di
   rate = s11 * 7900 * s34 / (0.0333 + s11)
12. re13: 14De => 4MZC
   catalysts: SC4MOL
   modifier: 14De
   rate = s12 * 7900 * s35 / (0.042 + s12)
13. re14: 4MZC => 3K4M
   catalysts: NSDHL
   modifier: 4MZC
   rate = s13 * 7900 * s36 / (0.007 + s13)
14. re15: 3K4M => 4MZ
   catalysts: HSD17B7
   modifier: 3K4M
   rate = s14 * 177.48 * s37 / (0.236 + s14)
15. re16: 4MZ => Zym
   modifier: 4MZ
   rate = s15 * 156
16. re17: Zym => Cho8
   catalysts: DHCR24
   modifier: Zym
   rate = s16 * 7900 * s38 / (0.037 + s16)
17. re18: Cho8 => Lath
   catalysts: EBP
   modifier: Cho8
   rate = s17 * 5122.8 * s39 / (0.042 + s17)
18. re19: Lath => 7DeC
   catalysts: SC5DL
   modifier: Lath
   rate = s19 * 7900 * s40 / (0.032 + s19)
19. re20: 7DeC => Chol
   catalysts: DHCR7
   modifier: 7DeC
   rate = s20 * 7900 * s41 / (1.1 + s20)
20. re21: Zym => Cho7
   catalysts: EBP
   modifier: Zym
   rate = s16 * 1522.8 * s39 / (0.05 + s16)
21. re22: Cho7 => 7DeD
   modifier: Cho7
   rate = s18 * 156
22. re23: 7DeD => Des
   modifier: 7DeD
   rate = s22 * 156
23. re24: Des => Chol
   catalysts: DHCR24
   modifier: Des
   rate = s23 * 7900 * s38 / (0.042 + s23)
24. re25: ACoA => s45
   modifier: ACoA
   rate = s1 * 0.0134
25. re26: HMG-CoA => s46
   modifier: HMG-CoA
   rate = s2 * 0.1977
26. re27: M => s47
   modifier: M
   rate = s3 * 0.1858
27. re28: M5P => s48
   modifier: M5P
   rate = s4 * 8.8154
28. re29: M5PP => s49
   modifier: M5PP
   rate = s5 * 2.0107
29. re30: IsPP => s50
   modifier: IsPP
   rate = s6 * 8.6358
30. re31: FPP => s51
   modifier: FPP
   rate = s7 * 15.5664
31. re32: Squa => s58
   modifier: Squa
   rate = s8 * 0.0004
32. re33: 23Ox => s57
   modifier: 23Ox
   rate = s9 * 0.3178
33. re34: Lan => s56
   modifier: Lan
   rate = s10 * 1.1174
34. re35: 44Di => s55
   modifier: 44Di
   rate = s11 * 0.645
35. re36: 14De => s54
   modifier: 14De
   rate = s12 * 6.76
36. re37: 4MZC => s53
   modifier: 4MZC
   rate = s13 * 0.5712
37. re38: 3K4M => s52
   modifier: 3K4M
   rate = s14 * 0.0011
38. re39: 4MZ => s64
   modifier: 4MZ
   rate = s15 * 1.56
39. re40: Zym => s63
   modifier: Zym
   rate = s16 * 0.268
40. re41: Cho8 => s62
   modifier: Cho8
   rate = s17 * 1.3027
41. re42: Lath => s61
   modifier: Lath
   rate = s19 * 1.3936
42. re43: 7DeC => s60
   modifier: 7DeC
   rate = s20 * 0.0296
43. re44: Chol => s59
   modifier: Chol
   rate = s21 * 1
44. re45: Cho7 => s65
   modifier: Cho7
   rate = s18 * 1.56
45. re46: 7DeD => s66
   modifier: 7DeD
   rate = s22 * 1.56
46. re47: Des => s67
   modifier: Des
   rate = s23 * 0.1855